cholate + L-serine = L-serocholate + H2O
Rhea reaction RHEA:79139

Left side:
- cholate: CHEBI:29747; formula C24H39O5, charge -1; SMILES C[C@H](CCC(=O)[O-])[C@H]1CC[C@H]2[C@@H]3[C@H](O)C[C@@H]4C[C@H](O)CC[C@]4(C)[C@H]3C[C@H](O)[C@]12C
- L-serine [L-serine zwitterion]: CHEBI:33384; formula C3H7NO3, charge 0; SMILES [NH3+][C@@H](CO)C(=O)[O-]
Right side:
- L-serocholate: CHEBI:229711; formula C27H44NO7, charge -1; SMILES C[C@H](CCC(=O)N[C@@H](CO)C(=O)[O-])[C@H]1CC[C@H]2[C@@H]3[C@H](O)C[C@@H]4C[C@H](O)CC[C@]4(C)[C@H]3C[C@H](O)[C@]12C
- H2O [water]: CHEBI:15377; formula H2O, charge 0; SMILES O
Reaction SMILES (left to right): [H][C@@]12C[C@H](O)CC[C@]1(C)[C@@]1([H])C[C@H](O)[C@@]3(C)[C@@]([H])(CC[C@]3([H])[C@H](C)CCC(=O)[O-])[C@]1([H])[C@H](O)C2.[NH3+][C@@H](CO)C(=O)[O-]>>[H][C@@]12C[C@H](O)CC[C@]1(C)[C@@]1([H])C[C@H](O)[C@@]3(C)[C@@]([H])(CC[C@]3([H])[C@H](C)CCC(=O)N[C@@H](CO)C(=O)[O-])[C@]1([H])[C@H](O)C2.[H]O[H]
Status: approved, chemically balanced.
Gene Ontology function: GO:7770004 L-serine conjugated cholate hydrolase activity
Specific form of: an L-alpha-amino acid + cholate = an N-choloyl-L-alpha-amino acid + H2O (RHEA:79087)

Enzymes curated in Swiss-Prot (3 proteins, 3 organisms):
- Bifidobacterium longum subsp. longum (strain ATCC 15707 / DSM 20219 / JCM 1217 / NCTC 11818 / E194b): bsh, Bile salt hydrolase/transferase (P0DXD2; physiological direction left-to-right; experimental; PMID:38326609)
- Bifidobacterium animalis subsp. lactis (strain AD011): bsh, Bile salt hydrolase/transferase (B8DUI5; physiological direction left-to-right; by similarity)
- Bifidobacterium longum: bsh, Bile salt hydrolase/transferase (Q9KK62; physiological direction left-to-right; by similarity)

Literature: PMID:38326609
